MAP3K5-AS1 (Homo sapiens): relations recorded in Comparative Toxicogenomics Database

MAP3K5-AS1 is affected by S-(1,2-dichlorovinyl)-L-cysteine [PMID 35811015]; gold molecular entity [PMID 34973136]; lipopolysaccharide [PMID 35811015].